Ortholog: 24-hydroxycholesterol 7alpha-hydroxylase
KEGG ortholog K07439
Symbol: CYP39A1
EC: 1.14.14.26

Reactions catalysed
  Cerebrosterol + [Reduced NADPH---hemoprotein reductase] + Oxygen <=> (24S)-Cholest-5-ene-3beta,7alpha,24-triol + [Oxidized NADPH---hemoprotein reductase] + H2O (R07208)

Pathways
  Primary bile acid biosynthesis (map00120)

Functional classification
  KEGG Orthology (KO) > Brite Hierarchies > Protein families: metabolism > Cytochrome P450
  Enzymes > 1. Oxidoreductases > 1.14  Acting on paired donors, with incorporation or reduction of molecular oxygen > 1.14.14  With reduced flavin or flavoprotein as one donor, and incorporation of one atom of oxygen into the other donor > 1.14.14.26  24-hydroxycholesterol 7alpha-hydroxylase
  Cytochrome P450 > Cytochrome P450, animal type > CYP39 family

Genes in model organisms
  Homo sapiens (human): CYP39A1
  Mus musculus (house mouse): Cyp39a1
  Rattus norvegicus (rat): Cyp39a1
  Danio rerio (zebrafish): cyp39a1

Cross-references
  GO: 0033782

References
  Li-Hawkins J et al. Expression cloning of an oxysterol 7alpha-hydroxylase selective for 24-hydroxycholesterol. J Biol Chem 275:16543-9 (2000) doi:10.1074/jbc.M001810200
